ANKS1B (Homo sapiens): relations recorded in Comparative Toxicogenomics Database
Gene-to-gene relations here were derived automatically, often by joining two papers through a shared chemical. They need not mean that one gene acts on the other.

ANKS1B has its expression controlled by NOG [PMID 27188386].
ANKS1B is affected by Aflatoxin B2 alpha [PMID 30157460]; Arsenic [PMID 25304211]; CGP 52608 [PMID 28238834]; N(alpha)-methyl-L-tryptophan [PMID 31054353]; O-methyleugenol [PMID 32234424]; aflatoxin B1 [PMID 30157460, 32234424]; all-trans-retinoic acid [PMID 21934132]; aristolochic acid A [PMID 33212167]; belinostat [PMID 27188386]; benzo[a]pyrene [PMID 27901495, 30157460]; bisphenol A [PMID 31601247, 31715268]; bisphenol F [PMID 31601247]; butanal [PMID 26079696]; cisplatin [PMID 27392435]; dorsomorphin [PMID 27188386]; entinostat [PMID 26272509, 27188386]; fulvestrant [PMID 31601247]; ivermectin [PMID 32959892]; panobinostat [PMID 27188386]; pentanal [PMID 26079696]; perfluorohexanesulfonic acid [PMID 25812627, 37995155]; perfluorononanoic acid [PMID 25812627]; perfluorooctane-1-sulfonic acid [PMID 25812627]; perfluorooctanoic acid [PMID 25812627]; phenylmercury acetate [PMID 26272509, 27188386].
ANKS1B is affected by rifampicin [PMID 24552687]; sodium arsenite [PMID 28589171, 29301061, 34032870, 37682722]; temozolomide [PMID 31758290]; triclosan [PMID 30510588]; urethane [PMID 28818685]; valproic acid [PMID 28001369].
ANKS1B is in a complex with RORA.